A pathway in Homo sapiens.

Interactions:
- Warfarin [hepatocyte] inhibits VKOR [hepatocyte]
- Warfarin [hepatocyte] inhibits NQO1 [hepatocyte]
- VKOR [hepatocyte] -- VKORC1:VKORC1L1 complex
- LOO• [hepatocyte] leads to [Ferroptosis] [hepatocyte] (dashed line)
- Vitamin K (VK) [hepatocyte] -- Vitamin K1 [hepatocyte]
- Vitamin K (VK) [hepatocyte] -- vitamin K2 [hepatocyte]
- Vitamin K1 [hepatocyte] is converted to vitamin K2 (MK4) [hepatocyte] (catalysed by [Men] [hepatocyte], [Mqn] [hepatocyte]; dashed line)
- vitamin K2 [hepatocyte] -- vitamin K2 (MK4) [hepatocyte]
- vitamin K2 [hepatocyte] -- vitamin K2 (MK7) [hepatocyte]
- Dietary Vitamin K1 [hepatocyte] is converted to Vitamin K3 [hepatocyte]
- Dietary Vitamin K1 [hepatocyte] -- Vitamin K1 [hepatocyte]
- Vitamin K3 [hepatocyte] + NADPH [hepatocyte] is converted to Menadiol [hepatocyte] + NADP+ [hepatocyte] (catalysed by NQO1 [hepatocyte])
- Menadiol [hepatocyte] is converted to Vitamin K hydroquinone (VKH2) [hepatocyte] (also taking part, side not shown in the drawing: geranylgeranyl diphosphate [hepatocyte]; catalysed by UBIAD1 [hepatocyte])
- Vitamin K hydroquinone (VKH2) [hepatocyte] + Vitamin K-dependent proteins inactive form: (Coagulation factor X (F10), Vitamin K-dependent protein C (PROC), Coagulation factor VII (F7), Vitamin K-dependent protein S (PROS1), Coagulation factor IX (F9), Prothrombin (F2), glutamate, Vitamin K-dependent protein Z (PROZ)) is converted to Vitamin K epoxide (VKO) [hepatocyte] + Vitamin K-dependent proteins active form: (gamma-carboxyglutamate, Coagulation factor X (F10), Vitamin K-dependent protein C (PROC), Coagulation factor VII (F7), Vitamin K-dependent protein S (PROS1), Coagulation factor IX (F9), Thrombin (F2), Vitamin K-dependent protein Z (PROZ)) (catalysed by GGCX [hepatocyte]; Rhea 45142)
- Vitamin K hydroquinone (VKH2) [hepatocyte] + LOO• [hepatocyte] is converted to Vitamin K [hepatocyte] + LOOH [hepatocyte] (PMID 35922516)
- Vitamin K epoxide (VKO) [hepatocyte] + dithiols [hepatocyte] is converted to Vitamin K [hepatocyte] + disulfides [hepatocyte] (catalysed by VKOR [hepatocyte])
- Vitamin K [hepatocyte] + dithiols [hepatocyte] is converted to Vitamin K hydroquinone (VKH2) [hepatocyte] + disulfides [hepatocyte] (catalysed by VKOR [hepatocyte]; Rhea 57746)
- Vitamin K [hepatocyte] is converted to Vitamin K hydroquinone (VKH2) [hepatocyte] (catalysed by FSP1 (AIFM2) [hepatocyte]; PMID 35922516)

Genes and proteins (13): F10, PROC, AIFM2, UBIAD1, F7, GGCX, PROS1, F9, F2, VKORC1, NQO1, PROZ, VKORC1L1

Metabolites: vitamin K2 (CHEBI:16374), geranylgeranyl diphosphate (CHEBI:58756), Vitamin K3 (CHEBI:28869), Vitamin K1 (CHEBI:18067), disulfides (CHEBI:48343), Vitamin K epoxide (VKO) (CHEBI:15759), LOO•, NADPH (HMDB00221), gamma-carboxyglutamate (CHEBI:61938), dithiols (CHEBI:23853), Warfarin (HMDB0001935), NADP+ (CHEBI:18009), Vitamin K (VK) (CHEBI:28384), glutamate (CHEBI:14321), Menadiol (CHEBI:6746), Vitamin K hydroquinone (VKH2) (CHEBI:28433), Dietary Vitamin K1 (CHEBI:18067), vitamin K2 (MK4) (CHEBI:78277), vitamin K2 (MK7) (CHEBI:44245), Vitamin K (CHEBI:28384), LOOH (Wikidata Q76617139)

Pathway name: Vitamin K metabolism and activation of dependent proteins
Organism: Homo sapiens. WikiPathways WP5186.
Classified as: classic metabolic pathway; vitamin K deficiency bleeding; vitamin and vitamin metabolites signaling pathway; vitamin K antagonist drug pathway; hemostasis pathway; vitamin K cycle pathway; ferroptosis pathway; lipid metabolic pathway; vitamin K metabolic pathway; hepatocyte

Vitamin K is recycled in the liver in order to maintain sufficient levels for activating vitamin K-dependent proteins (VKDP), including certain coagulation factors. In this process, vitamin K1 (taken up from the diet) is converted to vitamin K hydroquinone (KH2), either by the dithiol-dependent vitamin K-epoxide reductase (VKOR) or by NAD(P)H dehydrogenase quinone 1. KH2 is in turn oxidized to vitamin K epoxide (KO) by the enzyme gamma-glutamyl carboxylase (GGCX). During this conversion, GGCX activates the VKDPs by converting glutamate (Glu) to gamma-carboxyglutamate (Gla). Lastly, KO is converted back into vitamin K quinone by VKOR. 

Warfarin, a drug commonly used as a anticoagulant, inhibits VKOR, thus reducing the levels of VKH2 in the bloodstream.
A too high dosage of warfarin can lead to heavy bleeding, a life-threatening condition.
Threatment of this condition is a high dosis of Vitamine K, which is reduced to VHK2 by FSP1, a warfarin resistant reductase.
The influence of FSP1 on this process, as well as its potential to eliminate lipid perozyl radicals, has been recently described in Nature (2022) by Mishima et al.: A non-canonical vitamin K cycle is a potent ferroptosis suppressor.

Linked pathways: Men; Ferroptosis; Mqn
Diagram labels: Hepatocyte; Synthetic Vitamin K:; VK includes 2 natural vitamers:; VK2 consists of several related structures, with different lengths of C-side chains in the isoprenoid group. The two most studied are:; LEGEND
Notes on components:
- vitamin K2: AKA menaquinone, VK2
- vitamin K2: Natural vitamer
- vitamin K2: Different lengths of C-side chains in the isoprenoid group are known: MK5 ~ MK15 (produces by bacteria) [PMID:35510250]
- [Men]: 2-demethylmenaquinone serves as a precursor for menaquinone synthesis, involving nine types of enzymes (MenA-MenI). 24 genomes of Firmicutes and Proteobacteria have a complete Men pathway [PMID:26904004].
- Vitamin K3: menadione, synthetic form of vitamin K; interferes with glutathione function.
- Vitamin K3: "NQO1 competes with enzymes that redox cycle vitamin K and catalyzes two-electron reduction of vitamin K3 to hydroquinone. This skips formation of semiquinone and ROS. Therefore, NQO1 metabolically detoxifies vitamin K3 and protects cells against oxidative stress and other adverse effects." [PMID:18374191]
- Vitamin K3: This reaction has been described in more detail in a mouse study [PMID:24015818]
- Vitamin K1: AKA phylloquinone, VK
- Vitamin K1: Natural vitamer
- Vitamin K1: Made in plants (with high concentrations in green leafy vegetables).
- Vitamin K1: Converted by bacteria in gut microbiome to MK-4.
- Vitamin K epoxide (VKO): AKA Vitamin K1 oxide, VKO
- GGCX: AKA γ-glutamyl carboxylase
- LOO•: lipid peroxyl radicals (LOO•)
- Vitamin K (VK): Group of metabolites known as Vitamin K, which are structurally similar and found in food.
- VKORC1: "Catalytic subunit of the vitamin K epoxide reductase (VKOR) complex which reduces inactive vitamin K 2,3-epoxide to active vitamin K" Source: https://www.uniprot.org/uniprotkb/Q9BQB6/entry
- NQO1: AKA NAD(P)H dehydrogenase [quinone] 1
- Vitamin K hydroquinone (VKH2): AKA phyllohydroquinone, phylloquinol, VKH2
- Vitamin K hydroquinone (VKH2): cofactor for the enzyme γ-glutamyl carboxylase (GGCX)
- vitamin K2 (MK4): AKA menaquinone-4
- vitamin K2 (MK7): AKA menaquinone-7
- VKORC1L1: "Can reduce inactive vitamin K 2,3-epoxide to active vitamin K (in vitro)" Source: https://www.uniprot.org/uniprotkb/Q8N0U8/entry
- VKOR: Vitamin-K-epoxide reductase
- [Mqn]: Completed through futalosine, involving five types of enzymes (MenA-MenE). 10 genomes of Firmicutes, Proteobacteria, and Bacteroidetes have a complete Men pathway [PMID:26904004].
- Vitamin K: AKA phylloquinone, VK
- Vitamin K: Natural vitamer
- Vitamin K: Made in plants (with high concentrations in green leafy vegetables).
- Vitamin K: Converted by bacteria in gut microbiome to MK-4.
- LOOH: lipid hydroperoxides (LOOH)
Literature for components:
- vitamin K2: PMID 35510250
- [Men]: PMID 35510250, 26904004
- FSP1 (AIFM2): PMID 35922516
- LOO•: PMID 35922516
- [Ferroptosis]: PMID 35922516
- [Mqn]: PMID 35510250, 26904004
- LOOH: PMID 35922516
References:
- Gallieni M et al. (2014) Vitamin K and cardiovascular calcification in CKD: is patient supplementation on the horizon? Kidney Int. PMID 25079019
- Nathan P Ward et al. (2022) Long-sought mediator of vitamin K recycling discovered Nature. PMID 35922487
- Eikan Mishima et al. (2022) A non-canonical vitamin K cycle is a potent ferroptosis suppressor Nature. PMID 35922516
- Villa JKD et al. (2017) Effect of vitamin K in bone metabolism and vascular calcification: A review of mechanisms of action and evidences. Crit Rev Food Sci Nutr. PMID 27437760
- Dmitry A Ravcheev et al. (2016) Genomic Analysis of the Human Gut Microbiome Suggests Novel Enzymes Involved in Quinone Biosynthesis Front Microbiol.. PMID 26904004
- Han Yan et al. (2022) The Relationship Among Intestinal Bacteria, Vitamin K and Response of Vitamin K Antagonist: A Review of Evidence and Potential Mechanism Front Med (Lausanne). PMID 35510250